Pathway figure: Modulation effect of TEVs on CD8+ T cell
Paper: Effect of Extracellular Vesicles Derived From Tumor Cells on Immune Evasion. Xuanfan Liu, et al. Adv Sci (Weinh). 2025 Mar;12(12). PMC11948033, F3
Possible Homo sapiens genes, matched automatically to the figure's text: BMI1, HLA-G, OGT, ICAM1, ADO, FAS

Caption: The modulation effect of TEVs on CD8+ T cell. TEVs regulate CD8+ T cells through their cargo and surface molecules. The surface molecules include Fas‐L, PD‐L1, and NKG2DL, which interact directly with the respective ligands or receptors to inhibit activation or trigger apoptosis of CD8+ T cells. TEVs can also modulate CD8+ T cell function indirectly by affecting CD39/CD73, thereby converting ATP to adenosine to suppress the antitumor cytotoxicity of CD8+ T cells. TβRII located on TEV surface can induce CD8+ T cell exhaustion by activating the TGF‐b signaling pathway. Numerous TEV cargoes also play critical roles in immune regulation
